ARP5 (SGD:S000005004)
Organism: Saccharomyces cerevisiae S288C
Type: Gene Ontology causal activity model

Annotated activities:
- ARP5 acts in chromatin remodeling [PMID 15525518]
- ARP5 has non-sequence-specific DNA binding, bending; part of chromatin remodeling [PMID 41290000]
Other statements:
- ARP5 (located in nucleus) [PMID 10923024]
- ARP5 (part of Ino80 complex) [PMID 15525518]